Curated chemical-gene interactions, Comparative Toxicogenomics Database
Organism: Mus musculus

Effects on cell and tissue processes:
- [aristolochic acid I affects kynurenine metabolic process] which results in increased abundance of the compound, in Serum (PMID 39547317)
- [bisphenol F affects kynurenine metabolic process] which results in increased abundance of the compound, in Prefrontal Cortex (PMID 38266696)
- [bisphenol F affects kynurenine metabolic process] which results in increased abundance of the compound, in Hippocampus (PMID 38266696)
- [bisphenol F affects kynurenine metabolic process] which results in increased abundance of the compound, in Serum (PMID 38266696)
- [bisphenol F affects kynurenine metabolic process] which results in increased abundance of the compound, in Liver (PMID 38266696)
- [bisphenol F affects tryptophan metabolic process] which results in increased abundance of the compound, in Serum (PMID 38266696)

Compound: 3-hydroxykynurenine (MeSH C005045)
